# Nkx2-3 (NK2 homeobox 3)

Organism: Mus musculus
Source: TRRUST v2
Content: regulatory links found by sentence-based text mining and checked by hand

Activated targets (1):
- Madcam1 (mucosal vascular addressin cell adhesion molecule 1): PMID 25320278
